# (GlcA)6 (GlcNAc)6
KEGG glycan G04296

Properties
- Mass: 2293.9
- Composition: (GlcA)6 (GlcNAc)6

Cross-references
- CCSD
- GlyTouCan: G12953AA
- JCGGDB: JCGG-STR010848
